MNXR161962: Phospholipid: diacylglycerol acyltransferase (16:0/20:5(5Z,8Z,11Z,14Z,17Z)/18:2(9Z,12Z))

Reaction: 1,2-Diacyl-sn-glycerol(16:0/20:5(5Z,8Z,11Z,14Z,17Z)) + Phosphatidylethanolamine(22:6(4Z,7Z,10Z,13Z,16Z,19Z)/18:2(9Z,12Z)) = 1-22:6(4Z,7Z,10Z,13Z,16Z,19Z)-2-lysophosphatidylethanolamine + Triacylglycerol (16:0/20:5(5Z,8Z,11Z,14Z,17Z)/18:2(9Z,12Z))
Not balanced or not checked.
Compounds:
- 1,2-Diacyl-sn-glycerol(16:0/20:5(5Z,8Z,11Z,14Z,17Z)) (MNXM1091517; biggM:12dgr160205n3)
- Phosphatidylethanolamine(22:6(4Z,7Z,10Z,13Z,16Z,19Z)/18:2(9Z,12Z)) (MNXM1093916; biggM:pe226n3182n6)
- 1-22:6(4Z,7Z,10Z,13Z,16Z,19Z)-2-lysophosphatidylethanolamine (MNXM1091658; biggM:1agpe226)
- Triacylglycerol (16:0/20:5(5Z,8Z,11Z,14Z,17Z)/18:2(9Z,12Z)) (MNXM1094181; biggM:tag160205n3182n6)

The same reaction in each source database:
- BiGG PLDAGAT_PALM_EPA_LNA_PE_16_c (Phospholipid: diacylglycerol acyltransferase (16:0/20:5(5Z,8Z,11Z,14Z,17Z)/18:2(9Z,12Z))): 1-22:6(4Z,7Z,10Z,13Z,16Z,19Z)-2-lysophosphatidylethanolamine + Triacylglycerol (16:0/20:5(5Z,8Z,11Z,14Z,17Z)/18:2(9Z,12Z)) = 1,2-Diacyl-sn-glycerol(16:0/20:5(5Z,8Z,11Z,14Z,17Z)) + Phosphatidylethanolamine(22:6(4Z,7Z,10Z,13Z,16Z,19Z)/18:2(9Z,12Z))
